# HTH-type transcriptional regulator IscR (iscR, b2531, UniProt P0AGK8)

Organism: Escherichia coli K-12 MG1655
General function: transcription, DNA-templated
Specific function: Regulates the transcription of several operons and genes involved in the biogenesis of Fe-S clusters and Fe-S-containing proteins. Transcriptional repressor of the iscRSUA operon, which is involved in the assembly of Fe-S clusters into Fe-S proteins. In its apoform, under conditions of oxidative stress or iron deprivation, it activates the suf operon, which is a second operon involved in the assembly of Fe-S clusters. Represses its own transcription as well as that of toxin rnlA.

## Gene Ontology
Function: 2 iron, 2 sulfur cluster binding; double-stranded DNA binding; iron ion binding; regulation of transcription, DNA-templated; sequence-specific DNA binding transcription factor activity; transcription, DNA-templated